Pathway figure: Cooperative Instruction of Signaling and Metabolic Pathways on the Epigenetic Landscape
Paper: Cooperative Instruction of Signaling and Metabolic Pathways on the Epigenetic Landscape. Jung-Ae Kim. Mol Cells. 2018 Apr 30;41(4):264-270. PMC5935095, Fig. 3
Candidate Homo sapiens genes, from OCR of the figure and alias matching: JAK2, MTAP, PRMT5, DNMT1, MTOR

Caption: DNA/histone methylation is tightly linked with one-carbon metabolism. The oncogenic JAK2 signaling pathway regulates arginine methyltransferase PRMT5 activity and subsequently modulates methylation of histones and non-histone proteins, including transcription factors, NF-κB, p53 and E2F-1. The enzymes involved in the pathways are in bold. Metabolism pathways are marked in italic. P in green dots denotes for phosphorylation-mediated regulation. TDH; threonine dehydrogenase, MTAP; methylthioadenosine phosphorylase, PRMT5; protein arginine N-methyltransferase 5, JAK2; Janus kinase 2, DNMT1/3; DNA methyltransferase 1/3, LKB1; liver kinase B1, mTOR; mechanistic target of rapamycin, SAM; S-adenosylmethionine, SAH; S-adenosylhomocysteine, Hcy; homocysteine, MTA; methylthioadenosine.
